Kinetic measurements of one enzymatic reaction
Gallus gallus: fatty-acid synthase (EC 2.3.1.85).
  forward direction; rate law Michaelis-Menten; pH 6.5, 25 °C; concentration(Malonyl-CoA) 6e-05 M, concentration(NADPH) 0.000112 M, Km(Propanoyl-CoA) 5.3e-05 M, concentration(unknown compound) 0.08 mg/ml, concentration(Propanoyl-CoA) 0 to 8e-05 M, Vmax 3.6e-05 mol s^-1 g^-1
Rattus norvegicus: fatty-acid synthase (EC 2.3.1.85).
  forward direction; rate law Michaelis-Menten; pH 6.5, 25 °C; Km(Propanoyl-CoA) 1e-05 M, concentration(unknown compound) 0.08 mg/ml, concentration(NADPH) 0.000112 M, concentration(Malonyl-CoA) 6e-05 M, concentration(Propanoyl-CoA) 0 to 1.5e-05 M, Vmax 4.1e-05 mol s^-1 g^-1
Saccharomyces cerevisiae: fatty-acyl-CoA synthase (EC 2.3.1.86).
  forward direction; rate law Michaelis-Menten; pH 6.5, 25 °C; concentration(unknown compound) 0.04 mg/ml, Vmax 4.667e-05 mol s^-1 g^-1, concentration(NADPH) 0.000115 M, concentration(Malonyl-CoA) 7e-05 M, Km(Propanoyl-CoA) 0.000222 M, concentration(Propanoyl-CoA) 0 to 0.00035 M

Reaction: Malonyl-CoA + NADPH + H+ + Propanoyl-CoA <-> Coenzyme A + Long-chain fatty acid + CO2 + NADP+ (SABIO-RK)